# TPP - Chloroflexia

Organism: Chloroflexia
Source: RegPrecise 3
Regulator type: RNA regulatory element
Genomes: Herpetosiphon aurantiacus ATCC 23779 (1 genes); Chloroflexus aggregans DSM 9485 (7 genes); Roseiflexus sp. RS-1 (14 genes); Roseiflexus castenholzii DSM 13941 (10 genes); Chloroflexus sp. Y-400-fl (11 genes)

Regulated gene orthologs, most conserved first:
- COG0011 (Cytoplasmic thiamin-binding component of thiamin ABC transporter, COG0011 family): 4 of 5 genomes (Cagg_3115, RoseRS_0668, Rcas_0665, Chy400_0456)
- thiX (Hydroxymethylpyrimidine ABC transporter, transmembrane component): 4 of 5 genomes (Cagg_3116, RoseRS_0669, Rcas_0666, Chy400_0455)
- thiY (Hydroxymethylpyrimidine ABC transporter, substrate-binding component): 4 of 5 genomes (Cagg_3117, RoseRS_0670, Rcas_0667, Chy400_0454)
- thiZ (Hydroxymethylpyrimidine ABC transporter, ATPase component): 4 of 5 genomes (Cagg_3118, RoseRS_0671, Rcas_0668, Chy400_0453)
- thiM (Hydroxyethylthiazole kinase (EC 2.7.1.50)): 4 of 5 genomes (Cagg_3165, RoseRS_1926, Rcas_4122, Chy400_0401)
- thiE (Thiamin-phosphate pyrophosphorylase (EC 2.5.1.3)): 4 of 5 genomes (Cagg_3166, RoseRS_1927, Rcas_4121, Chy400_0400)
- thiD (Phosphomethylpyrimidine kinase (EC 2.7.4.7)): 3 of 5 genomes (Cagg_3167, RoseRS_1921, Chy400_0399)
- tenA (Thiaminase II (EC 3.5.99.2)): 3 of 5 genomes (RoseRS_1028, Rcas_1431, Chy400_0862)
- thiW (Substrate-specific component ThiW of predicted thiazole ECF transporter): 2 of 5 genomes (RoseRS_1925, Rcas_4123)
- ecfT (Transmembrane component of general energizing module of ECF transporters): 2 of 5 genomes (RoseRS_1922, Chy400_0857)
- cytX (Predicted hydroxymethylpyrimidine transporter CytX): 2 of 5 genomes (RoseRS_2771, Chy400_0859)
- thiB (Thiamin ABC transporter, substrate-binding component): 1 of 5 genomes (Haur_0261)
- ecfA (ATPase component of general energizing module of ECF transporters): 1 of 5 genomes (RoseRS_1924)
- ecfAA (ATPase component of general energizing module of ECF transporters / ATPase component of general energizing module of ECF transporters): 1 of 5 genomes (Rcas_4124)
- thiW-ecfAA (Substrate-specific component ThiW of predicted thiazole ECF transporter/ ATPase component of general energizing module of ECF transporters / ATPase component of general energizing module of ECF transporters): 1 of 5 genomes (Chy400_0858)

Biological process: Thiamine biosynthesis
Effector: Thiamine pyrophosphate
Regulator family: RF00059
